arsenic detoxification (mammals) in Escherichia coli NA114
Subsystem of iECNA114_1301, a genome-scale metabolic model of Escherichia coli NA114. It holds 1 reaction.
The model file names no subsystems; reactions are grouped by the subsystem or pathway that their identifiers have in BiGG, VMH, KEGG or MetaCyc, so a group may be only a fragment of its pathway.

Boundary reactions, extracellular space, leaves the system: Arsenite.